Interferon pathway and JAK inhibitors
Targeting interferon responses in juvenile dermatomyositis: Siglec-1 as an in vitro biomarker for JAK inhibitor efficacy. Saskia R Veldkamp, et al. Rheumatology (Oxford). 2025 Sep;64(9). PMC12407234, F1

Interferon pathway and JAK inhibitors. (A) Illustration of the IFN pathway (BioRender 2019). Different types of IFN bind to their specific receptors, activating the Janus Kinase/signal transducer and activator of transcription (JAK/STAT) signalling pathway and resulting in transcription of IFN-stimulated genes (ISGs). Notably, the JAKs and STATs are also utilized by other cytokine signalling pathways. (B) The primary targets of the JAK inhibitors used in the current study. IRF = interferon regulatory factor, ISRE = interferon-sensitive response element; GAS = interferon-gamma-activated site

Possible Homo sapiens genes, matched automatically to the figure's text: IFNK, JAK1, TYK2, STAT1, STAT2, IRF9
